A KEGG ortholog group

Functional classification:
  KEGG Orthology (KO) > Brite Hierarchies > Protein families: metabolism > Peptidases and inhibitors
  Peptidases and inhibitors > Serine peptidases > Family S1: chymotrypsin family

Name of this ortholog: VesC peptidase
KEGG ortholog K28164
Symbol: vesC

Cross-references:
  COG: COG5640

References:
  Sikora AE et al. Proteomic analysis of the Vibrio cholerae type II secretome reveals new proteins, including three related serine proteases. J Biol Chem 286:16555-66 (2011) PMID:21385872
